# UxuR regulon

Organism: Bacteroides thetaiotaomicron VPI-5482
Source: RegPrecise 3
Regulator type: Transcription factor
Regulation mode: repressor
Size: 3 genes in 1 operons
Method: comparative genomics reconstruction; positions are relative to the first gene's start codon

Regulated operons:
- uxuR-uxuB-uxuA. Site: CGTGTGTGCGCACACACT at -124 (score 5.5). Genes: uxuR (BT1434): Predicted transcriptional regulator for glucuronate catabolism, LacI family; uxuB (BT1433): D-mannonate oxidoreductase (EC 1.1.1.57); uxuA (BT1432): Mannonate dehydratase (EC 4.2.1.8).

Biological process: Glucuronate utilization
Effector: Glucuronate
Regulator family: LacI
Regulator locus tag: BT1434
Regulog: UxuR - Bacteroidaceae
